ADE of infection, leading to a pro‐inflammatory cytokine response, compared with neutralization
How to Survive COVID‐19 Even If the Vaccine Fails. Andrea D. Branch. Hepatol Commun. 2020 Dec;4(12):1864-1879. PMC7706293, F2

ADE of infection, leading to a pro‐inflammatory cytokine response, compared with neutralization. (A) Anti‐spike IgG antibodies bind to a virus particle creating an antibody‐virus complex that attaches to Fcγ receptors on myeloid lineage cells (monocyte/macrophage), leading to antibody dependent enhancement (ADE) of infection. The infected cell expresses high levels of the pro‐inflammatory cytokines, TNF‐α, IL‐6, and IL‐8. (B) Neutralizing antibodies bind to S proteins on the surface of the virus particle, blocking interactions with the viral entry receptor, ACE2, preventing infection of the host cell through this pathway. Reproduced from Iwasaki and Yang.()
